# ureA to ureC operon

Organism: Bacillus subtilis 168
Source: SubtiWiki

Genes in order:
1. ureA (BSU_36660): urease (gamma subunit)
2. ureB (BSU_36650): urease (beta subunit)
3. ureC (BSU_36640): urease (alpha subunit)

Repressed by: codY, glnR
Activated by: pucR, tnrA
Sigma factor: sigA, sigH
